Drug: Etoglucid (INN)
KEGG drug D07256

Properties
* Formula: C12H22O6
* Exact mass: 262.1416
* Mol weight: 262.30

Efficacy
* Antineoplastic, Alkylating agent

Targets
* DNA

Interactions
* Drug interaction

Class
* Antineoplastic
* DG01677  Alkylating agent
* DG01725  Epoxide

Classification
* Anatomical Therapeutic Chemical (ATC) classification > L ANTINEOPLASTIC AND IMMUNOMODULATING AGENTS > L01 ANTINEOPLASTIC AGENTS > L01A ALKYLATING AGENTS > L01AG Epoxides > L01AG01 Etoglucid
* Drug groups > Antineoplastic > DG01677  Alkylating agent > DG01725  Epoxide

Comment
* Same as: C19537
* ATC code: L01AG01

Cross-references
* CAS: 1954-28-5
* PubChem: 51091594
* ChEBI: 82542
* LigandBox: D07256
* NIKKAJI: J54.369A
